Text mining of the figure suggests these Homo sapiens genes: GSK3B, CTNNB1, APC

Caption: The WNT signaling pathway. Illustration of the WNT signaling pathway in the on and off state. When the WNT signaling pathway is inactive, the destruction complex consisting of Gsk3β, Axin, and APC phosphorylates β-catenin, leading to ubiquitination of β-catenin and eventual proteasomal degradation by the proteasome. In the active pathway, WNT ligands bind to the transmembrane frizzled receptor and LRP, which then sequester the destruction complex away from phosphorylating β-catenin. This allows β-catenin to translocate into the nucleus, interacting with TCF/LEF proteins to activate the expression of WNT target genes. Created with BioRender.com
Paper: Signaling Pathways Governing Cardiomyocyte Differentiation. Isaiah K. Mensah, et al. Genes (Basel). 2024 Jun;15(6). PMC11202427, F2
Pathway figure: WNT signaling pathway
